iECB_1328: Glycerophospholipid Metabolism (part 1 of 2)
Organism: Escherichia coli B str. REL606
246 reactions and 24 genes.

reaction | equation | compartment | EC | gene rule | PMID
ACPPAT120: Acyl-(acyl carrier protein):phosphate acyltransferase (C12:0) | Dodecanoyl-ACP (n-C12:0ACP) + H+ + Phosphate => Acyl carrier protein + Dodecanoly-phosphate (n-C12:0) | cytosol | - | acpP [ECB_01090] and plsX [ECB_01086] | -
APG3PAT120: Acyl-phosphate:glycerol-3-phosphate acyltransferase (C12:0) | Dodecanoly-phosphate (n-C12:0) + Glycerol 3-phosphate => 1-dodecanoyl-sn-glycerol 3-phosphate + H+ + Phosphate | cytosol | - | ygiH [ECB_02929] | -
AGPAT120: 1-tetradecanoyl-sn-glycerol 3-phosphate O-acyltransferase (n-C12:0) | 1-dodecanoyl-sn-glycerol 3-phosphate + Dodecanoyl-ACP (n-C12:0ACP) => Acyl carrier protein + 1,2-didodecanoyl-sn-glycerol 3-phosphate | cytosol | 2.3.1.51 | plsC [ECB_02890] | -
DASYN120: CDP-diacylglycerol synthetase (n-C12:0) | CTP + H+ + 1,2-didodecanoyl-sn-glycerol 3-phosphate => CDP-1,2-didodecanoylglycerol + Diphosphate | cytosol | 2.7.7.41 | cdsA [ECB_00173] | -
CDAPPA120: CDP-Diacylglycerol pyrophostatase (n-C12:0) | CDP-1,2-didodecanoylglycerol + H2O => CMP + 2 H+ + 1,2-didodecanoyl-sn-glycerol 3-phosphate | cytosol | 3.6.1.26 | cdh [ECB_03803] | -
PAPA120: Phosphatidate phosphatase (n-C12:0) | H2O + 1,2-didodecanoyl-sn-glycerol 3-phosphate => 1,2-Diacyl-sn-glycerol (didodecanoyl, n-C12:0) + Phosphate | cytosol | - | pgpB [ECB_01255] | -
DAGK120: Diacylglycerol kinase (n-C12:0) | 1,2-Diacyl-sn-glycerol (didodecanoyl, n-C12:0) + ATP => ADP + H+ + 1,2-didodecanoyl-sn-glycerol 3-phosphate | cytosol | - | dgkA [ECB_03914] | -
PGSA120: Phosphatidylglycerol synthase (n-C12:0) | CDP-1,2-didodecanoylglycerol + Glycerol 3-phosphate => CMP + H+ + Phosphatidylglycerophosphate (didodecanoyl, n-C12:0) | cytosol | 2.7.8.5 | pgsA [ECB_01877] | -
PGPP120: Phosphatidylglycerol phosphate phosphatase (n-C14:0) | H2O + Phosphatidylglycerophosphate (didodecanoyl, n-C12:0) => Phosphatidylglycerol (didodecanoyl, n-C12:0) + Phosphate | cytosol | 3.1.3.27 | pgpB [ECB_01255] or pgpA [ECB_00366] | -
LPLIPAL2ATE120: Lysophospholipase L2 (acyltransferase, 2-acyl-glycerophosphoethanolamine, n-C12:0) | 2-Acyl-sn-glycero-3-phosphoethanolamine (n-C12:0) + Phosphatidylglycerol (didodecanoyl, n-C12:0) => Acyl phosphatidylglycerol (n-C12:0) + Sn-Glycero-3-phosphoethanolamine | cytosol | - | pldB [ECB_03704] | -
GPDDA2: Glycerophosphodiester phosphodiesterase (Glycerophosphoethanolamine) | Sn-Glycero-3-phosphoethanolamine + H2O => Ethanolamine + Glycerol 3-phosphate + H+ | cytosol | 3.1.4.46, 3.1.4.2 | ugpQ [ECB_03298] | -
APG3PAT140: Acyl-phosphate:glycerol-3-phosphate acyltransferase (C14:0) | Glycerol 3-phosphate + Tetradecanoyl-phosphate (n-C14:0) => 1-tetradecanoyl-sn-glycerol 3-phosphate + H+ + Phosphate | cytosol | - | ygiH [ECB_02929] | -
AGPAT140: 1-tetradecanoyl-sn-glycerol 3-phosphate O-acyltransferase (n-C14:0) | 1-tetradecanoyl-sn-glycerol 3-phosphate + Myristoyl-ACP (n-C14:0ACP) => Acyl carrier protein + 1,2-ditetradecanoyl-sn-glycerol 3-phosphate | cytosol | 2.3.1.51 | plsC [ECB_02890] | -
DASYN140: CDP-diacylglycerol synthetase (n-C14:0) | CTP + H+ + 1,2-ditetradecanoyl-sn-glycerol 3-phosphate => CDP-1,2-ditetradecanoylglycerol + Diphosphate | cytosol | 2.7.7.41 | cdsA [ECB_00173] | -
CDAPPA140: CDP-Diacylglycerol pyrophostatase (n-C14:0) | CDP-1,2-ditetradecanoylglycerol + H2O => CMP + 2 H+ + 1,2-ditetradecanoyl-sn-glycerol 3-phosphate | cytosol | 3.6.1.26 | cdh [ECB_03803] | -
PAPA140: Phosphatidate phosphatase (n-C14:0) | H2O + 1,2-ditetradecanoyl-sn-glycerol 3-phosphate => 1,2-Diacyl-sn-glycerol (ditetradecanoyl, n-C14:0) + Phosphate | cytosol | - | pgpB [ECB_01255] | -
DAGK140: Diacylglycerol kinase (n-C14:0) | 1,2-Diacyl-sn-glycerol (ditetradecanoyl, n-C14:0) + ATP => ADP + H+ + 1,2-ditetradecanoyl-sn-glycerol 3-phosphate | cytosol | - | dgkA [ECB_03914] | -
PGSA140: Phosphatidylglycerol synthase (n-C14:0) | CDP-1,2-ditetradecanoylglycerol + Glycerol 3-phosphate => CMP + H+ + Phosphatidylglycerophosphate (ditetradecanoyl, n-C14:0) | cytosol | - | pgsA [ECB_01877] | -
PGPP140: Phosphatidylglycerol phosphate phosphatase (n-C14:0) | H2O + Phosphatidylglycerophosphate (ditetradecanoyl, n-C14:0) => Phosphatidylglycerol (ditetradecanoyl, n-C14:0) + Phosphate | cytosol | - | pgpB [ECB_01255] or pgpA [ECB_00366] | -
LPLIPAL2ATE140: Lysophospholipase L2 (acyltransferase, 2-acyl-glycerophosphoethanolamine, n-C14:0) | 2-Acyl-sn-glycero-3-phosphoethanolamine (n-C14:0) + Phosphatidylglycerol (ditetradecanoyl, n-C14:0) => Acyl phosphatidylglycerol (n-C14:0) + Sn-Glycero-3-phosphoethanolamine | cytosol | - | pldB [ECB_03704] | -
LPLIPAL2ATG140: Lysophospholipase L2 (acyltransferase, 2-acyl-glycerophosphoglycerol, n-C14:0) | 2-Acyl-sn-glycero-3-phosphoglycerol (n-C14:0) + Phosphatidylglycerol (ditetradecanoyl, n-C14:0) => Acyl phosphatidylglycerol (n-C14:0) + Glycerophosphoglycerol | cytosol | - | pldB [ECB_03704] | -
GPDDA4: Glycerophosphodiester phosphodiesterase (Glycerophosphoglycerol) | Glycerophosphoglycerol + H2O => Glycerol 3-phosphate + Glycerol + H+ | cytosol | 3.1.4.46 | ugpQ [ECB_03298] | -
APG3PAT141: Acyl-phosphate:glycerol-3-phosphate acyltransferase (C14:1) | Glycerol 3-phosphate + Tetradecanoyl-phosphate (n-C14:1) => 1-tetradec-7-enoyl-sn-glycerol 3-phosphate + H+ + Phosphate | cytosol | - | ygiH [ECB_02929] | -
AGPAT141: 1-tetradec-7-enoyl-sn-glycerol 3-phosphate O-acyltransferase (n-C14:1) | 1-tetradec-7-enoyl-sn-glycerol 3-phosphate + Cis-tetradec-7-enoyl-[acyl-carrier protein] (n-C14:1) => Acyl carrier protein + 1,2-ditetradec-7-enoyl-sn-glycerol 3-phosphate | cytosol | 2.3.1.51 | plsC [ECB_02890] | -
DASYN141: CDP-diacylglycerol synthetase (n-C14:1) | CTP + H+ + 1,2-ditetradec-7-enoyl-sn-glycerol 3-phosphate => CDP-1,2-ditetradec-7-enoylglycerol + Diphosphate | cytosol | 2.7.7.41 | cdsA [ECB_00173] | -
CDAPPA141: CDP-Diacylglycerol pyrophostatase (n-C14:1) | CDP-1,2-ditetradec-7-enoylglycerol + H2O => CMP + 2 H+ + 1,2-ditetradec-7-enoyl-sn-glycerol 3-phosphate | cytosol | 3.6.1.26 | cdh [ECB_03803] | -
PAPA141: Phosphatidate phosphatase (n-C14:1) | H2O + 1,2-ditetradec-7-enoyl-sn-glycerol 3-phosphate => 1,2-Diacyl-sn-glycerol (ditetradec-7-enoyl, n-C14:1) + Phosphate | cytosol | - | pgpB [ECB_01255] | -
DAGK141: Diacylglycerol kinase (n-C14:1) | 1,2-Diacyl-sn-glycerol (ditetradec-7-enoyl, n-C14:1) + ATP => ADP + H+ + 1,2-ditetradec-7-enoyl-sn-glycerol 3-phosphate | cytosol | - | dgkA [ECB_03914] | -
PGSA141: Phosphatidylglycerol synthase (n-C14:1) | CDP-1,2-ditetradec-7-enoylglycerol + Glycerol 3-phosphate => CMP + H+ + Phosphatidylglycerophosphate (ditetradec-7-enoyl, n-C14:1) | cytosol | - | pgsA [ECB_01877] | -
PGPP141: Phosphatidylglycerol phosphate phosphatase (n-C14:1) | H2O + Phosphatidylglycerophosphate (ditetradec-7-enoyl, n-C14:1) => Phosphatidylglycerol (ditetradec-7-enoyl, n-C14:1) + Phosphate | cytosol | - | pgpB [ECB_01255] or pgpA [ECB_00366] | -
LPLIPAL2ATE141: Lysophospholipase L2 (acyltransferase, 2-acyl-glycerophosphoethanolamine, n-C14:1) | 2-Acyl-sn-glycero-3-phosphoethanolamine (n-C14:1) + Phosphatidylglycerol (ditetradec-7-enoyl, n-C14:1) => Acyl phosphatidylglycerol (n-C14:1) + Sn-Glycero-3-phosphoethanolamine | cytosol | - | pldB [ECB_03704] | -
LPLIPAL2ATG141: Lysophospholipase L2 (acyltransferase, 2-acyl-glycerophosphoglycerol, n-C14:1) | 2-Acyl-sn-glycero-3-phosphoglycerol (n-C14:1) + Phosphatidylglycerol (ditetradec-7-enoyl, n-C14:1) => Acyl phosphatidylglycerol (n-C14:1) + Glycerophosphoglycerol | cytosol | - | pldB [ECB_03704] | -
PSSA141: Phosphatidylserine syntase (n-C14:1) | CDP-1,2-ditetradec-7-enoylglycerol + L-Serine => CMP + H+ + Phosphatidylserine (ditetradec-7-enoyl, n-C14:1) | cytosol | - | pssA [ECB_02479] | -
PSD141: Phosphatidylserine decarboxylase (n-C14:1) | H+ + Phosphatidylserine (ditetradec-7-enoyl, n-C14:1) => CO2 + Phosphatidylethanolamine (ditetradec-7-enoyl, n-C14:1) | cytosol | - | psd [ECB_04030] | -
APG3PAT160: Acyl-phosphate:glycerol-3-phosphate acyltransferase (C16:0) | Glycerol 3-phosphate + Hexadecanoyl-phosphate (n-C16:0) => 1-hexadecanoyl-sn-glycerol 3-phosphate + H+ + Phosphate | cytosol | - | ygiH [ECB_02929] | -
AGPAT160: 1-hexadecanoyl-sn-glycerol 3-phosphate O-acyltransferase (n-C16:0) | 1-hexadecanoyl-sn-glycerol 3-phosphate + Palmitoyl-ACP (n-C16:0ACP) => Acyl carrier protein + 1,2-dihexadecanoyl-sn-glycerol 3-phosphate | cytosol | 2.3.1.51 | plsC [ECB_02890] | -
DASYN160: CDP-diacylglycerol synthetase (n-C16:0) | CTP + H+ + 1,2-dihexadecanoyl-sn-glycerol 3-phosphate => CDP-1,2-dihexadecanoylglycerol + Diphosphate | cytosol | 2.7.7.41 | cdsA [ECB_00173] | -
CDAPPA160: CDP-Diacylglycerol pyrophostatase (n-C16:0) | CDP-1,2-dihexadecanoylglycerol + H2O => CMP + 2 H+ + 1,2-dihexadecanoyl-sn-glycerol 3-phosphate | cytosol | 3.6.1.26 | cdh [ECB_03803] | -
PAPA160: Phosphatidate phosphatase (n-C16:0) | H2O + 1,2-dihexadecanoyl-sn-glycerol 3-phosphate => 1,2-Diacyl-sn-glycerol (dihexadecanoyl, n-C16:0) + Phosphate | cytosol | 3.1.3.4 | pgpB [ECB_01255] | -
DAGK160: Diacylglycerol kinase (n-C16:0) | 1,2-Diacyl-sn-glycerol (dihexadecanoyl, n-C16:0) + ATP => ADP + H+ + 1,2-dihexadecanoyl-sn-glycerol 3-phosphate | cytosol | 2.7.1.107 | dgkA [ECB_03914] | -
PGSA160: Phosphatidylglycerol synthase (n-C16:0) | CDP-1,2-dihexadecanoylglycerol + Glycerol 3-phosphate => CMP + H+ + Phosphatidylglycerophosphate (dihexadecanoyl, n-C16:0) | cytosol | 2.7.8.5 | pgsA [ECB_01877] | -
PGPP160: Phosphatidylglycerol phosphate phosphatase (n-C16:0) | H2O + Phosphatidylglycerophosphate (dihexadecanoyl, n-C16:0) => Phosphatidylglycerol (dihexadecanoyl, n-C16:0) + Phosphate | cytosol | 3.1.3.27 | pgpA [ECB_00366] or pgpB [ECB_01255] | -
LPLIPAL2ATE160: Lysophospholipase L2 (acyltransferase, 2-acyl-glycerophosphoethanolamine, n-C16:0) | 2-Acyl-sn-glycero-3-phosphoethanolamine (n-C16:0) + Phosphatidylglycerol (dihexadecanoyl, n-C16:0) => Acyl phosphatidylglycerol (n-C16:0) + Sn-Glycero-3-phosphoethanolamine | cytosol | - | pldB [ECB_03704] | -
LPLIPAL2ATG160: Lysophospholipase L2 (acyltransferase, 2-acyl-glycerophosphoglycerol, n-C16:0) | 2-Acyl-sn-glycero-3-phosphoglycerol (n-C16:0) + Phosphatidylglycerol (dihexadecanoyl, n-C16:0) => Acyl phosphatidylglycerol (n-C16:0) + Glycerophosphoglycerol | cytosol | - | pldB [ECB_03704] | -
PSSA160: Phosphatidylserine syntase (n-C16:0) | CDP-1,2-dihexadecanoylglycerol + L-Serine => CMP + H+ + Phosphatidylserine (dihexadecanoyl, n-C16:0) | cytosol | 2.7.8.8 | pssA [ECB_02479] | -
PSD160: Phosphatidylserine decarboxylase (n-C16:0) | H+ + Phosphatidylserine (dihexadecanoyl, n-C16:0) => CO2 + Phosphatidylethanolamine (dihexadecanoyl, n-C16:0) | cytosol | 4.1.1.65 | psd [ECB_04030] | -
APG3PAT161: Acyl-phosphate:glycerol-3-phosphate acyltransferase (C16:1) | Glycerol 3-phosphate + Hexadecanoyl-phosphate (n-C16:1) => 1-hexadec-9-enoyl-sn-glycerol 3-phosphate + H+ + Phosphate | cytosol | - | ygiH [ECB_02929] | -
AGPAT161: 1-hexadec-7-enoyl-sn-glycerol 3-phosphate O-acyltransferase (n-C16:1) | 1-hexadec-9-enoyl-sn-glycerol 3-phosphate + Cis-hexadec-9-enoyl-[acyl-carrier protein] (n-C16:1) => Acyl carrier protein + 1,2-dihexadec-9-enoyl-sn-glycerol 3-phosphate | cytosol | 2.3.1.51 | plsC [ECB_02890] | -
DASYN161: CDP-diacylglycerol synthetase (n-C16:1) | CTP + H+ + 1,2-dihexadec-9-enoyl-sn-glycerol 3-phosphate => CDP-1,2-dihexadec-9-enoylglycerol + Diphosphate | cytosol | 2.7.7.41 | cdsA [ECB_00173] | -
CDAPPA161: CDP-Diacylglycerol pyrophostatase (n-C16:1) | CDP-1,2-dihexadec-9-enoylglycerol + H2O => CMP + 2 H+ + 1,2-dihexadec-9-enoyl-sn-glycerol 3-phosphate | cytosol | 3.6.1.26 | cdh [ECB_03803] | -
PAPA161: Phosphatidate phosphatase (n-C16:1) | H2O + 1,2-dihexadec-9-enoyl-sn-glycerol 3-phosphate => 1,2-Diacyl-sn-glycerol (dihexadec-9-enoyl, n-C16:1) + Phosphate | cytosol | - | pgpB [ECB_01255] | -
DAGK161: Diacylglycerol kinase (n-C16:1) | 1,2-Diacyl-sn-glycerol (dihexadec-9-enoyl, n-C16:1) + ATP => ADP + H+ + 1,2-dihexadec-9-enoyl-sn-glycerol 3-phosphate | cytosol | - | dgkA [ECB_03914] | -
PGSA161: Phosphatidylglycerol synthase (n-C16:1) | CDP-1,2-dihexadec-9-enoylglycerol + Glycerol 3-phosphate => CMP + H+ + Phosphatidylglycerophosphate (dihexadec-9-enoyl, n-C16:1) | cytosol | 2.7.8.5 | pgsA [ECB_01877] | -
PGPP161: Phosphatidylglycerol phosphate phosphatase (n-C16:1) | H2O + Phosphatidylglycerophosphate (dihexadec-9-enoyl, n-C16:1) => Phosphatidylglycerol (dihexadec-9-enoyl, n-C16:1) + Phosphate | cytosol | 3.1.3.27 | pgpB [ECB_01255] or pgpA [ECB_00366] | -
CFAS160G: Cyclopropane fatty acid synthase (Phosphatidylglycerol, n-C16:0) | 2 S-Adenosyl-L-methionine + Phosphatidylglycerol (dihexadec-9-enoyl, n-C16:1) => 2 S-Adenosyl-L-homocysteine + Cyclopropane phosphatidylglycerol (dihexadec-9,10-cyclo-anoyl, n-C16:0 cyclo) + 2 H+ | cytosol | 2.1.1.79 | cfa [ECB_01632] | -
LPLIPAL2ATE161: Lysophospholipase L2 (acyltransferase, 2-acyl-glycerophosphoethanolamine, n-C16:1) | 2-Acyl-sn-glycero-3-phosphoethanolamine (n-C16:1) + Phosphatidylglycerol (dihexadec-9-enoyl, n-C16:1) => Acyl phosphatidylglycerol (n-C16:1) + Sn-Glycero-3-phosphoethanolamine | cytosol | - | pldB [ECB_03704] | -
LPLIPAL2ATG161: Lysophospholipase L2 (acyltransferase, 2-acyl-glycerophosphoglycerol, n-C16:1) | 2-Acyl-sn-glycero-3-phosphoglycerol (n-C16:1) + Phosphatidylglycerol (dihexadec-9-enoyl, n-C16:1) => Acyl phosphatidylglycerol (n-C16:1) + Glycerophosphoglycerol | cytosol | - | pldB [ECB_03704] | -
PSSA161: Phosphatidylserine syntase (n-C16:1) | CDP-1,2-dihexadec-9-enoylglycerol + L-Serine => CMP + H+ + Phosphatidylserine (dihexadec-9-enoyl, n-C16:1) | cytosol | 2.7.8.8 | pssA [ECB_02479] | -
PSD161: Phosphatidylserine decarboxylase (n-C16:1) | H+ + Phosphatidylserine (dihexadec-9-enoyl, n-C16:1) => CO2 + Phosphatidylethanolamine (dihexadec-9enoyl, n-C16:1) | cytosol | 4.1.1.65 | psd [ECB_04030] | -
CFAS160E: Cyclopropane fatty acid synthase (Phosphatidylethanolamine, n-C16:0) | 2 S-Adenosyl-L-methionine + Phosphatidylethanolamine (dihexadec-9enoyl, n-C16:1) => 2 S-Adenosyl-L-homocysteine + Cyclopropane phosphatidylethanolamine (dihexadec-9,10-cyclo-anoyl, n-C16:0 cyclo) + 2 H+ | cytosol | 2.1.1.79 | cfa [ECB_01632] | -
APG3PAT180: Acyl-phosphate:glycerol-3-phosphate acyltransferase (C18:0) | Glycerol 3-phosphate + Octadecanoyl-phosphate (n-C18:0) => 1-octadecanoyl-sn-glycerol 3-phosphate + H+ + Phosphate | cytosol | - | ygiH [ECB_02929] | -
AGPAT180: 1-octadecanoyl-sn-glycerol 3-phosphate O-acyltransferase (n-C18:0) | 1-octadecanoyl-sn-glycerol 3-phosphate + Octadecanoyl-ACP (n-C18:0ACP) => Acyl carrier protein + 1,2-dioctadecanoyl-sn-glycerol 3-phosphate | cytosol | 2.3.1.51 | plsC [ECB_02890] | -
DASYN180: CDP-diacylglycerol synthetase (n-C18:0) | CTP + H+ + 1,2-dioctadecanoyl-sn-glycerol 3-phosphate => CDP-1,2-dioctadecanoylglycerol + Diphosphate | cytosol | 2.7.7.41 | cdsA [ECB_00173] | -
CDAPPA180: CDP-Diacylglycerol pyrophostatase (n-C18:0) | CDP-1,2-dioctadecanoylglycerol + H2O => CMP + 2 H+ + 1,2-dioctadecanoyl-sn-glycerol 3-phosphate | cytosol | 3.6.1.26 | cdh [ECB_03803] | -
PAPA180: Phosphatidate phosphatase (n-C18:0) | H2O + 1,2-dioctadecanoyl-sn-glycerol 3-phosphate => 1,2-Diacyl-sn-glycerol (dioctadecanoyl, n-C18:0) + Phosphate | cytosol | - | pgpB [ECB_01255] | -
DAGK180: Diacylglycerol kinase (n-C18:0) | 1,2-Diacyl-sn-glycerol (dioctadecanoyl, n-C18:0) + ATP => ADP + H+ + 1,2-dioctadecanoyl-sn-glycerol 3-phosphate | cytosol | - | dgkA [ECB_03914] | -
PGSA180: Phosphatidylglycerol synthase (n-C18:0) | CDP-1,2-dioctadecanoylglycerol + Glycerol 3-phosphate => CMP + H+ + Phosphatidylglycerophosphate (dioctadecanoyl, n-C18:0) | cytosol | 2.7.8.5 | pgsA [ECB_01877] | -
PGPP180: Phosphatidylglycerol phosphate phosphatase (n-C18:0) | H2O + Phosphatidylglycerophosphate (dioctadecanoyl, n-C18:0) => Phosphatidylglycerol (dioctadecanoyl, n-C18:0) + Phosphate | cytosol | 3.1.3.27 | pgpA [ECB_00366] or pgpB [ECB_01255] | -
LPLIPAL2ATE180: Lysophospholipase L2 (acyltransferase, 2-acyl-glycerophosphoethanolamine, n-C18:0) | 2-Acyl-sn-glycero-3-phosphoethanolamine (n-C18:0) + Phosphatidylglycerol (dioctadecanoyl, n-C18:0) => Acyl phosphatidylglycerol (n-C18:0) + Sn-Glycero-3-phosphoethanolamine | cytosol | - | pldB [ECB_03704] | -
LPLIPAL2ATG180: Lysophospholipase L2 (acyltransferase, 2-acyl-glycerophosphoglycerol, n-C18:0) | 2-Acyl-sn-glycero-3-phosphoglycerol (n-C18:0) + Phosphatidylglycerol (dioctadecanoyl, n-C18:0) => Acyl phosphatidylglycerol (n-C18:0) + Glycerophosphoglycerol | cytosol | - | pldB [ECB_03704] | -
PSSA180: Phosphatidylserine syntase (n-C18:0) | CDP-1,2-dioctadecanoylglycerol + L-Serine => CMP + H+ + Phosphatidylserine (dioctadecanoyl, n-C18:0) | cytosol | 2.7.8.8 | pssA [ECB_02479] | -
PSD180: Phosphatidylserine decarboxylase (n-C18:0) | H+ + Phosphatidylserine (dioctadecanoyl, n-C18:0) => CO2 + Phosphatidylethanolamine (dioctadecanoyl, n-C18:0) | cytosol | 4.1.1.65 | psd [ECB_04030] | -
APG3PAT181: Acyl-phosphate:glycerol-3-phosphate acyltransferase (C18:1) | Glycerol 3-phosphate + Octadecanoyl-phosphate (n-C18:1) => 1-octadec-11-enoyl-sn-glycerol 3-phosphate + H+ + Phosphate | cytosol | - | ygiH [ECB_02929] | -
AGPAT181: 1-octadec-7-enoyl-sn-glycerol 3-phosphate O-acyltransferase (n-C18:1) | 1-octadec-11-enoyl-sn-glycerol 3-phosphate + Cis-octadec-11-enoyl-[acyl-carrier protein] (n-C18:1) => Acyl carrier protein + 1,2-dioctadec-11-enoyl-sn-glycerol 3-phosphate | cytosol | 2.3.1.51 | plsC [ECB_02890] | -
DASYN181: CDP-diacylglycerol synthetase (n-C18:1) | CTP + H+ + 1,2-dioctadec-11-enoyl-sn-glycerol 3-phosphate => CDP-1,2-dioctadec-11-enoylglycerol + Diphosphate | cytosol | 2.7.7.41 | cdsA [ECB_00173] | -
CDAPPA181: CDP-Diacylglycerol pyrophostatase (n-C18:1) | CDP-1,2-dioctadec-11-enoylglycerol + H2O => CMP + 2 H+ + 1,2-dioctadec-11-enoyl-sn-glycerol 3-phosphate | cytosol | 3.6.1.26 | cdh [ECB_03803] | -
PAPA181: Phosphatidate phosphatase (n-C18:1) | H2O + 1,2-dioctadec-11-enoyl-sn-glycerol 3-phosphate => 1,2-Diacyl-sn-glycerol (dioctadec-11-enoyl, n-C18:1) + Phosphate | cytosol | - | pgpB [ECB_01255] | -
DAGK181: Diacylglycerol kinase (n-C18:1) | 1,2-Diacyl-sn-glycerol (dioctadec-11-enoyl, n-C18:1) + ATP => ADP + H+ + 1,2-dioctadec-11-enoyl-sn-glycerol 3-phosphate | cytosol | - | dgkA [ECB_03914] | -
PGSA181: Phosphatidylglycerol synthase (n-C18:1) | CDP-1,2-dioctadec-11-enoylglycerol + Glycerol 3-phosphate => CMP + H+ + Phosphatidylglycerophosphate (dioctadec-11-enoyl, n-C18:1) | cytosol | 2.7.8.5 | pgsA [ECB_01877] | -
PGPP181: Phosphatidylglycerol phosphate phosphatase (n-C18:1) | H2O + Phosphatidylglycerophosphate (dioctadec-11-enoyl, n-C18:1) => Phosphatidylglycerol (dioctadec-11-enoyl, n-C18:1) + Phosphate | cytosol | 3.1.3.27 | pgpB [ECB_01255] or pgpA [ECB_00366] | -
CFAS180G: Cyclopropane fatty acid synthase (Phosphatidylglycerol, n-C18:0) | 2 S-Adenosyl-L-methionine + Phosphatidylglycerol (dioctadec-11-enoyl, n-C18:1) => 2 S-Adenosyl-L-homocysteine + Cyclopropane phosphatidylglycerol (dioctadec-11,12-cyclo-anoyl, n-C18:0 cyclo) + 2 H+ | cytosol | 2.1.1.79 | cfa [ECB_01632] | -
LPLIPAL2ATE181: Lysophospholipase L2 (acyltransferase, 2-acyl-glycerophosphoethanolamine, n-C18:1) | 2-Acyl-sn-glycero-3-phosphoethanolamine (n-C18:1) + Phosphatidylglycerol (dioctadec-11-enoyl, n-C18:1) => Acyl phosphatidylglycerol (n-C18:1) + Sn-Glycero-3-phosphoethanolamine | cytosol | - | pldB [ECB_03704] | -
LPLIPAL2ATG181: Lysophospholipase L2 (acyltransferase, 2-acyl-glycerophosphoglycerol, n-C18:1) | 2-Acyl-sn-glycero-3-phosphoglycerol (n-C18:1) + Phosphatidylglycerol (dioctadec-11-enoyl, n-C18:1) => Acyl phosphatidylglycerol (n-C18:1) + Glycerophosphoglycerol | cytosol | - | pldB [ECB_03704] | -
PSSA181: Phosphatidylserine syntase (n-C18:1) | CDP-1,2-dioctadec-11-enoylglycerol + L-Serine => CMP + H+ + Phosphatidylserine (dioctadec-11-enoyl, n-C18:1) | cytosol | 2.7.8.8 | pssA [ECB_02479] | -
PSD181: Phosphatidylserine decarboxylase (n-C18:1) | H+ + Phosphatidylserine (dioctadec-11-enoyl, n-C18:1) => CO2 + Phosphatidylethanolamine (dioctadec-11-enoyl, n-C18:1) | cytosol | 4.1.1.65 | psd [ECB_04030] | -
CFAS180E: Cyclopropane fatty acid synthase (Phosphatidylethanolamine, n-C18:0) | 2 S-Adenosyl-L-methionine + Phosphatidylethanolamine (dioctadec-11-enoyl, n-C18:1) => 2 S-Adenosyl-L-homocysteine + Cyclopropane phosphatidylethanolamine (dioctadec-11,12-cyclo-anoyl, n-C18:0 cyclo) + 2 H+ | cytosol | 2.1.1.79 | cfa [ECB_01632] | -
G3PAT120: Glycerol-3-phosphate acyltransferase (C12:0) | Dodecanoyl-ACP (n-C12:0ACP) + Glycerol 3-phosphate => 1-dodecanoyl-sn-glycerol 3-phosphate + Acyl carrier protein | cytosol | 2.3.1.15 | acpP [ECB_01090] and plsB [ECB_03913] | -
G3PAT140: Glycerol-3-phosphate acyltransferase (C14:0) | Glycerol 3-phosphate + Myristoyl-ACP (n-C14:0ACP) => 1-tetradecanoyl-sn-glycerol 3-phosphate + Acyl carrier protein | cytosol | 2.3.1.15 | acpP [ECB_01090] and plsB [ECB_03913] | -
G3PAT141: Glycerol-3-phosphate acyltransferase (C14:1) | Glycerol 3-phosphate + Cis-tetradec-7-enoyl-[acyl-carrier protein] (n-C14:1) => 1-tetradec-7-enoyl-sn-glycerol 3-phosphate + Acyl carrier protein | cytosol | 2.3.1.15 | acpP [ECB_01090] and plsB [ECB_03913] | -
G3PAT160: Glycerol-3-phosphate acyltransferase (C16:0) | Glycerol 3-phosphate + Palmitoyl-ACP (n-C16:0ACP) => 1-hexadecanoyl-sn-glycerol 3-phosphate + Acyl carrier protein | cytosol | 2.3.1.15 | acpP [ECB_01090] and plsB [ECB_03913] | -
G3PAT161: Glycerol-3-phosphate acyltransferase (C16:1) | Glycerol 3-phosphate + Cis-hexadec-9-enoyl-[acyl-carrier protein] (n-C16:1) => 1-hexadec-9-enoyl-sn-glycerol 3-phosphate + Acyl carrier protein | cytosol | 2.3.1.15 | acpP [ECB_01090] and plsB [ECB_03913] | -
G3PAT180: Glycerol-3-phosphate acyltransferase (C18:0) | Glycerol 3-phosphate + Octadecanoyl-ACP (n-C18:0ACP) => 1-octadecanoyl-sn-glycerol 3-phosphate + Acyl carrier protein | cytosol | 2.3.1.15 | acpP [ECB_01090] and plsB [ECB_03913] | -
G3PAT181: Glycerol-3-phosphate acyltransferase (C18:1) | Glycerol 3-phosphate + Cis-octadec-11-enoyl-[acyl-carrier protein] (n-C18:1) => 1-octadec-11-enoyl-sn-glycerol 3-phosphate + Acyl carrier protein | cytosol | 2.3.1.15 | acpP [ECB_01090] and plsB [ECB_03913] | -
PSSA140: Phosphatidylserine syntase (n-C14:0) | CDP-1,2-ditetradecanoylglycerol + L-Serine => CMP + H+ + Phosphatidylserine (ditetradecanoyl, n-C14:0) | cytosol | - | pssA [ECB_02479] | -
PSD140: Phosphatidylserine decarboxylase (n-C14:0) | H+ + Phosphatidylserine (ditetradecanoyl, n-C14:0) => CO2 + Phosphatidylethanolamine (ditetradecanoyl, n-C14:0) | cytosol | - | psd [ECB_04030] | -
LPLIPAL2ATG120: Lysophospholipase L2 (acyltransferase, 2-acyl-glycerophosphoglycerol, n-C12:0) | 2-Acyl-sn-glycero-3-phosphoglycerol (n-C12:0) + Phosphatidylglycerol (didodecanoyl, n-C12:0) => Acyl phosphatidylglycerol (n-C12:0) + Glycerophosphoglycerol | cytosol | - | pldB [ECB_03704] | -
PSSA120: Phosphatidylserine syntase (n-C12:0) | CDP-1,2-didodecanoylglycerol + L-Serine => CMP + H+ + Phosphatidylserine (didodecanoyl, n-C12:0) | cytosol | 2.7.8.8 | pssA [ECB_02479] | -
PSD120: Phosphatidylserine decarboxylase (n-C12:0) | H+ + Phosphatidylserine (didodecanoyl, n-C12:0) => CO2 + Phosphatidylethanolamine (didodecanoyl, n-C12:0) | cytosol | 4.1.1.65 | psd [ECB_04030] | -
APH120: Acylphosphatase (C12:0) | Dodecanoly-phosphate (n-C12:0) + H2O => Dodecanoate (n-C12:0) + 2 H+ + Phosphate | cytosol | - | yccX [ECB_00972] | -
2AGPEAT120: 2-acyl-glycerophospho-ethanolamine acyltransferase (n-C12:0) | 2-Acyl-sn-glycero-3-phosphoethanolamine (n-C12:0) + ATP + Dodecanoate (n-C12:0) => AMP + Phosphatidylethanolamine (didodecanoyl, n-C12:0) + Diphosphate | cytosol | - | aas [ECB_02684] | -
2AGPGAT120: 2-acyl-glycerophospho-glycerol acyltransferase (n-C12:0) | 2-Acyl-sn-glycero-3-phosphoglycerol (n-C12:0) + ATP + Dodecanoate (n-C12:0) => AMP + Phosphatidylglycerol (didodecanoyl, n-C12:0) + Diphosphate | cytosol | - | aas [ECB_02684] | -
ACPPAT140: Acyl-(acyl carrier protein):phosphate acyltransferase (C14:0) | H+ + Myristoyl-ACP (n-C14:0ACP) + Phosphate => Acyl carrier protein + Tetradecanoyl-phosphate (n-C14:0) | cytosol | - | acpP [ECB_01090] and plsX [ECB_01086] | -
APH140: Acylphosphatase (C14:0) | H2O + Tetradecanoyl-phosphate (n-C14:0) => 2 H+ + Phosphate + Tetradecanoate (n-C14:0) | cytosol | - | yccX [ECB_00972] | -
2AGPEAT140: 2-acyl-glycerophospho-ethanolamine acyltransferase (n-C14:0) | 2-Acyl-sn-glycero-3-phosphoethanolamine (n-C14:0) + ATP + Tetradecanoate (n-C14:0) => AMP + Phosphatidylethanolamine (ditetradecanoyl, n-C14:0) + Diphosphate | cytosol | - | aas [ECB_02684] | -
2AGPGAT140: 2-acyl-glycerophospho-glycerol acyltransferase (n-C14:0) | 2-Acyl-sn-glycero-3-phosphoglycerol (n-C14:0) + ATP + Tetradecanoate (n-C14:0) => AMP + Phosphatidylglycerol (ditetradecanoyl, n-C14:0) + Diphosphate | cytosol | - | aas [ECB_02684] | -
ACPPAT141: Acyl-(acyl carrier protein):phosphate acyltransferase (C14:1) | H+ + Phosphate + Cis-tetradec-7-enoyl-[acyl-carrier protein] (n-C14:1) => Acyl carrier protein + Tetradecanoyl-phosphate (n-C14:1) | cytosol | - | acpP [ECB_01090] and plsX [ECB_01086] | -
APH141: Acylphosphatase (C14:1) | H2O + Tetradecanoyl-phosphate (n-C14:1) => 2 H+ + Phosphate + Tetradecenoate (n-C14:1) | cytosol | - | yccX [ECB_00972] | -
2AGPEAT141: 2-acyl-glycerophospho-ethanolamine acyltransferase (n-C14:1) | 2-Acyl-sn-glycero-3-phosphoethanolamine (n-C14:1) + ATP + Tetradecenoate (n-C14:1) => AMP + Phosphatidylethanolamine (ditetradec-7-enoyl, n-C14:1) + Diphosphate | cytosol | - | aas [ECB_02684] | -
2AGPGAT141: 2-acyl-glycerophospho-glycerol acyltransferase (n-C14:1) | 2-Acyl-sn-glycero-3-phosphoglycerol (n-C14:1) + ATP + Tetradecenoate (n-C14:1) => AMP + Phosphatidylglycerol (ditetradec-7-enoyl, n-C14:1) + Diphosphate | cytosol | - | aas [ECB_02684] | -
ACPPAT160: Acyl-(acyl carrier protein):phosphate acyltransferase (C16:0) | H+ + Palmitoyl-ACP (n-C16:0ACP) + Phosphate => Acyl carrier protein + Hexadecanoyl-phosphate (n-C16:0) | cytosol | - | acpP [ECB_01090] and plsX [ECB_01086] | -
APH160: Acylphosphatase (C16:0) | H2O + Hexadecanoyl-phosphate (n-C16:0) => 2 H+ + Hexadecanoate (n-C16:0) + Phosphate | cytosol | - | yccX [ECB_00972] | -
2AGPEAT160: 2-acyl-glycerophospho-ethanolamine acyltransferase (n-C16:0) | 2-Acyl-sn-glycero-3-phosphoethanolamine (n-C16:0) + ATP + Hexadecanoate (n-C16:0) => AMP + Phosphatidylethanolamine (dihexadecanoyl, n-C16:0) + Diphosphate | cytosol | 2.3.1.40 | aas [ECB_02684] | -
2AGPGAT160: 2-acyl-glycerophospho-glycerol acyltransferase (n-C16:0) | 2-Acyl-sn-glycero-3-phosphoglycerol (n-C16:0) + ATP + Hexadecanoate (n-C16:0) => AMP + Phosphatidylglycerol (dihexadecanoyl, n-C16:0) + Diphosphate | cytosol | - | aas [ECB_02684] | -
ACPPAT161: Acyl-(acyl carrier protein):phosphate acyltransferase (C16:1) | H+ + Cis-hexadec-9-enoyl-[acyl-carrier protein] (n-C16:1) + Phosphate => Acyl carrier protein + Hexadecanoyl-phosphate (n-C16:1) | cytosol | - | acpP [ECB_01090] and plsX [ECB_01086] | -
APH161: Acylphosphatase (C16:1) | H2O + Hexadecanoyl-phosphate (n-C16:1) => 2 H+ + Hexadecenoate (n-C16:1) + Phosphate | cytosol | - | yccX [ECB_00972] | -
2AGPEAT161: 2-acyl-glycerophospho-ethanolamine acyltransferase (n-C16:1) | 2-Acyl-sn-glycero-3-phosphoethanolamine (n-C16:1) + ATP + Hexadecenoate (n-C16:1) => AMP + Phosphatidylethanolamine (dihexadec-9enoyl, n-C16:1) + Diphosphate | cytosol | - | aas [ECB_02684] | -
2AGPGAT161: 2-acyl-glycerophospho-glycerol acyltransferase (n-C16:1) | 2-Acyl-sn-glycero-3-phosphoglycerol (n-C16:1) + ATP + Hexadecenoate (n-C16:1) => AMP + Phosphatidylglycerol (dihexadec-9-enoyl, n-C16:1) + Diphosphate | cytosol | - | aas [ECB_02684] | -
ACPPAT180: Acyl-(acyl carrier protein):phosphate acyltransferase (C18:0) | H+ + Octadecanoyl-ACP (n-C18:0ACP) + Phosphate => Acyl carrier protein + Octadecanoyl-phosphate (n-C18:0) | cytosol | - | acpP [ECB_01090] and plsX [ECB_01086] | -
APH180: Acylphosphatase (C18:0) | H2O + Octadecanoyl-phosphate (n-C18:0) => 2 H+ + Octadecanoate (n-C18:0) + Phosphate | cytosol | - | yccX [ECB_00972] | -
2AGPEAT180: 2-acyl-glycerophospho-ethanolamine acyltransferase (n-C18:0) | 2-Acyl-sn-glycero-3-phosphoethanolamine (n-C18:0) + ATP + Octadecanoate (n-C18:0) => AMP + Phosphatidylethanolamine (dioctadecanoyl, n-C18:0) + Diphosphate | cytosol | 2.3.1.40 | aas [ECB_02684] | -
2AGPGAT180: 2-acyl-glycerophospho-glycerol acyltransferase (n-C18:0) | 2-Acyl-sn-glycero-3-phosphoglycerol (n-C18:0) + ATP + Octadecanoate (n-C18:0) => AMP + Phosphatidylglycerol (dioctadecanoyl, n-C18:0) + Diphosphate | cytosol | - | aas [ECB_02684] | -
ACPPAT181: Acyl-(acyl carrier protein):phosphate acyltransferase (C18:1) | H+ + Cis-octadec-11-enoyl-[acyl-carrier protein] (n-C18:1) + Phosphate => Acyl carrier protein + Octadecanoyl-phosphate (n-C18:1) | cytosol | - | acpP [ECB_01090] and plsX [ECB_01086] | -
APH181: Acylphosphatase (C18:1) | H2O + Octadecanoyl-phosphate (n-C18:1) => 2 H+ + Octadecenoate (n-C18:1) + Phosphate | cytosol | - | yccX [ECB_00972] | -
2AGPEAT181: 2-acyl-glycerophospho-ethanolamine acyltransferase (n-C18:1) | 2-Acyl-sn-glycero-3-phosphoethanolamine (n-C18:1) + ATP + Octadecenoate (n-C18:1) => AMP + Phosphatidylethanolamine (dioctadec-11-enoyl, n-C18:1) + Diphosphate | cytosol | - | aas [ECB_02684] | -